Disease: Optic neuropathy
KEGG disease H01719
Category: Nervous system disease

Optic neuropathy is damage to the optic nerve that causes vision loss frequently. The optic nerve is susceptible to a number of pathologic processes. Causes of the disease include demyelinating, inflammatory, toxic, nutritional, compressive, infiltrative, hereditary, traumatic, and neoplastic. The classic clinical signs of optic neuropathy are visual field defect, dyschromatopsia, and abnormal papillary response. A rapid onset is typical of demyelinating, inflammatory, ischemic, and traumatic causes.

Classification
* Human diseases in ICD-11 classification > 09 Diseases of the visual system > Disorders of the visual pathways or centres > 9C40  Disorder of the optic nerve

Comment
* See also H00068 Leber optic atrophy, H01490 Multiple sclerosis, H01491 Neuromyelitis optica, and H01717 Optic neuritis.

Cross-references
* ICD-11: 9C40
* MeSH: D009901 D018917

References
* Behbehani R. Clinical approach to optic neuropathies. Clin Ophthalmol 1:233-46 (2007)
* Van Stavern GP. Metabolic, hereditary, traumatic, and neoplastic optic neuropathies. Continuum (Minneap Minn) 20:877-906 (2014) doi:10.1212/01.CON.0000453313.37143.9b
